CUEDC2: innate immunity interactions
Curated in InnateDB. Organism: Homo sapiens.

CHUK interacts with CUEDC2 (physical association). coimmunoprecipitation, epithelial cell, cervical cancer cell line, PMID 18362886; affinity chromatography technology, PMID 18362886
Complex of 3 interactors (physical association). coimmunoprecipitation, epithelial cell, cervical cancer cell line, PMID 18362886
Complex of 4 interactors (physical association). coimmunoprecipitation, epithelial cell, cervical cancer cell line, PMID 18362886
IKBKB interacts with CUEDC2 (physical association). coimmunoprecipitation, epithelial cell, cervical cancer cell line, PMID 18362886; two hybrid, PMID 18362886; affinity chromatography technology, PMID 18362886
PPP1R15A interacts with CUEDC2 (physical association). coimmunoprecipitation, epithelial cell, cervical cancer cell line, PMID 18362886; two hybrid, PMID 18362886; affinity chromatography technology, PMID 18362886
UBC physically interacts with CUEDC2 (physical interaction). protein array, PMID 19285159; pull down, PMID 19285159